Cytochromes-C552-Red (cpd26789) in ModelSEED biochemistry

formula C34H32FeN4O4R2S2, charge -2; SMILES *SC(C)C1=C(C)C2=[N+]3C1=Cc1c(C)c(CCC(=O)[O-])c4[n]1[Fe-2]31[n]3c(c(C)c(C(C)S*)c3=C2)=CC2=[N+]1C(=C4)C(CCC(=O)[O-])=C2C

Synonyms: a reduced cytochrome c552

MetaCyc Cytochromes-C552-Red

Formed in:
- Cytochromes-C552-Ox + Reduced-Rusticyanins <=> Cytochromes-C552-Red + Oxidized-Rusticyanins (rxn22374)
- 2 H2O + NH3 + 6 Cytochromes-C552-Ox <=> 7 H+ + Nitrite + 6 Cytochromes-C552-Red (rxn26137, EC 1.7.2.2)
- e- + Cytochromes-C552-Ox <=> Cytochromes-C552-Red (rxn44016)
- e- [outside] + Cytochromes-C552-Ox [inside] <=> Cytochromes-C552-Red [inside] (rxn59212)